A compound

Properties:
Formula: C8H16N3O3R(C2H2NOR)n

Reactions:
L-Leucyl-tRNA + this compound <=> tRNA(Leu) + L-Leucyl-L-lysyl-protein (R11443, EC 2.3.2.6)

The compound described above: L-Lysyl-protein
KEGG compound C21388
Also called: N-Terminal L-lysyl-[protein]

Comment:
Generic compound in reaction hierarchy

Cross-references:
PubChem: 328082931
